One subsystem of Haiman2020 - Full Kinase Regulatory Model of Erythrocyte Glycolysis (BioModels MODEL2012150001), a genome-scale metabolic model of an unnamed organism: 2 reactions.

- D-Glucose + HEX1 ⇌ HEX1-glc__D complex in the cytosol. hex1-glc__D binding, no gene assigned.
- D-Glucose + HEX1-atp complex ⇌ HEX1-glc__D-atp complex in the cytosol. hex1_A-glc__D binding, no gene assigned.

Subsystem: HEX1 glc, D c binding